# Targets of TEC1

Organism: Saccharomyces cerevisiae S288C
Source: Saccharomyces Genome Database

Activated targets (2):
- GIC2 (YDR309C), Gic2p: reporter gene assay, filamentous growth
- FLO11 (YIR019C), Flo11p: Northern assay

Regulator gene: YBR083W, Tec1p
